Enzyme: Transferred to 1.7.1.10
EC 1.6.6.11
Class: Oxidoreductases > Acting on NADH or NADPH > With a nitrogenous group as acceptor

Comment:
* Transferred entry: hydroxylamine reductase (NADH). Now EC 1.7.1.10, hydroxylamine reductase (NADH)

History:
* EC 1.6.6.11 created 1972, deleted 2002
